Caption: A model explaining the modulation of the Ire1-Xbp1 pathway in enterovirus-infected cells by the induction of Ire1 phosphorylation and inactivation through multiple mechanisms, including proteolytic cleavage. The activated Ire1-Xbp1 pathway in uninfected (left) or enterovirus-infected (right) cells is shown.
Paper: Enteroviruses Manipulate the Unfolded Protein Response through Multifaceted Deregulation of the Ire1-Xbp1 Pathway. Anna Shishova, et al. Viruses. 2022 Nov;14(11):2486. PMC9699254, F6
Pathway figure: Enteroviruses Manipulate the Unfolded Protein Response through Multifaceted Deregulation of the Ire1-Xbp1 Pathway
